# PTGES
Organism: Homo sapiens
Protein name: Prostaglandin E synthase

Receptors in cell-cell communication lists:
1. PTGER1 (Prostaglandin E2 receptor EP1 subtype): listed by OmniPath ligrecextra, Pavlicev 2017; PMID 34949672, 21508345
2. PTGER2 (Prostaglandin E2 receptor EP2 subtype): listed by OmniPath ligrecextra, Pavlicev 2017; PMID 34949672, 21508345
3. PTGER3 (Prostaglandin E2 receptor EP3 subtype): listed by OmniPath ligrecextra, Pavlicev 2017; PMID 34949672, 21508345
4. PTGER4 (Prostaglandin E2 receptor EP4 subtype): listed by OmniPath ligrecextra, Pavlicev 2017; PMID 34949672, 21508345
5. PTGDR (Prostaglandin D2 receptor): listed by Pavlicev 2017
6. PTGDR2 (Prostaglandin D2 receptor 2): listed by Pavlicev 2017
7. PTGFR (Prostaglandin F2-alpha receptor): listed by Pavlicev 2017
8. PTGIR (Prostacyclin receptor): listed by Pavlicev 2017
9. TBXA2R (Thromboxane A2 receptor): listed by Pavlicev 2017